Reaction: NADH + 2,5-dichlorotoluene + H(+) + O2 = NAD(+) + (1R,2S)-3,6-dichloro-4-methylcyclohexa-3,5-diene-1,2-diol
Mass and charge balanced.

The same reaction in each source database:
- MetaCyc: 2,5-dichlorotoluene + dioxygen + NADH + H+ => (1R,2S)-3,6-dichloro-4-methylcyclohexa-3,5-diene-1,2-diol + NAD+
- ModelSEED: NADH + O2 + H+ + 2,5-dichlorotoluene = NAD + 2,5-dichlorotoluene dihydrodiol

Names: RXN-10091.c; chlorobenzene dioxygenase
EC numbers: 1.14.12.26 (chlorobenzene dioxygenase)
Source identifiers: MetaCyc RXN-10091, ModelSEED rxn20849
MetaNetX MNXR116314
